Organism: Homo sapiens

Receptors in cell-cell communication lists:
GRIN1 (Glutamate receptor ionotropic, NMDA 1): listed by MEBOCOST, MetaLinksDB; metabolite receptor; metabolite activation; metabolite inhibition; score 993; PMID 28262924
GRIN2A (Glutamate receptor ionotropic, NMDA 2A): listed by MEBOCOST, MetaLinksDB; metabolite receptor; metabolite activation; metabolite inhibition; score 911
GRIN2B (Glutamate receptor ionotropic, NMDA 2B): listed by MEBOCOST, MetaLinksDB; metabolite receptor; metabolite activation
GRIN2C (Glutamate receptor ionotropic, NMDA 2C): listed by MEBOCOST, MetaLinksDB; metabolite receptor; metabolite activation; metabolite inhibition; score 875
GRIN2D (Glutamate receptor ionotropic, NMDA 2D): listed by MEBOCOST, MetaLinksDB; metabolite receptor; metabolite activation; metabolite inhibition; score 870
GLRA1 (Glycine receptor subunit alpha-1): listed by MetaLinksDB; metabolite inhibition; score 815
GRIN3A (Glutamate receptor ionotropic, NMDA 3A): listed by MetaLinksDB; metabolite inhibition; score 963
GRIN3B (Glutamate receptor ionotropic, NMDA 3B): listed by MetaLinksDB; metabolite inhibition; score 964

Ligand: D-Serine